SynGO synapse annotation of Nr3c2
GO-CAM causal activity model. Organism: Mus musculus.
Rationale: Fig.4: "Corticosterone modulated IA currents via a postsynaptic MR and G protein." - "As established in another set of cells (n = 4), intracellular application of 0.5 mm GDP-β-S did not affect the IA per se but did prevent the corticosterone-induced change in V½ (P < 0.05; Fig. 4D), indicating the involvement of a G protein-dependent pathway coupled to a membrane-located MR. All in all, these data strongly suggest that corticosterone via MRs and G-proteins activates the postsynaptic ERK1/2 pathway in hippocampal cells, thus decreasing IA amplitude. This pathway, however, is not involved in the MR-dependent increase in mEPSC frequency.". Experimental description: "All experiments, unless stated otherwise, were performed in male C57/Bl6 mice..."

Annotated activities:
1. activity of Nr3c2 [PMID 18547242]
   part of: regulation of postsynaptic membrane potential (occurs in hippocampal formation) [PMID 18547242]

Gene products: Nr3c2